EXD2 (Homo sapiens): relations recorded in Comparative Toxicogenomics Database

EXD2 is affected by 2-methylcholine [PMID 21179406]; N(alpha)-methyl-L-tryptophan [PMID 31054353]; Resveratrol [PMID 23557933]; acrolein [PMID 32845096]; bisphenol A [PMID 22574217]; doxorubicin [PMID 29803840]; lead(0) [PMID 19921347]; ozone [PMID 32845096, 35430440]; paracetamol [PMID 21420995, 33387578]; perfluorooctanoic acid [PMID 26879310]; sunitinib [PMID 31533062]; temozolomide [PMID 31758290]; torcetrapib [PMID 23228038].